Reaction: (6R)-L-erythro-5,6,7,8-tetrahydrobiopterin + O2 + L-tryptophan = (6R)-L-erythro-6,7-dihydrobiopterin + 5-hydroxy-L-tryptophan + H2O
Mass and charge balanced.
Compounds:
- (6R)-L-erythro-5,6,7,8-tetrahydrobiopterin (MNXM1364259; chebi:59560), C9H15N5O3, charge 0, SMILES C[C@H](O)[C@H](O)[C@H]1CNC2=C(N1)C(=O)NC(N)=N2
- O2 (MNXM735438; chebi:15379), O2, charge 0, SMILES O=O
- L-tryptophan (MNXM741553; chebi:57912), C11H12N2O2, charge 0, SMILES [NH3+][C@@H](CC1=CNC2=C1C=CC=C2)C(=O)[O-]
- (6R)-L-erythro-6,7-dihydrobiopterin (MNXM730235; chebi:43120), C9H13N5O3, charge 0, SMILES C[C@H](O)[C@H](O)[C@H]1CNC2=NC(N)=NC(=O)C2=N1
- 5-hydroxy-L-tryptophan (MNXM730546; chebi:58266), C11H12N2O3, charge 0, SMILES [NH3+][C@@H](CC1=CNC2=C1C=C(O)C=C2)C(=O)[O-]
- H2O (WATER; mnx:WATER), H2O, charge 0, SMILES [H]O[H]

The same reaction in each source database:
- KEGG: Tetrahydrobiopterin + L-Tryptophan + Oxygen <=> 5-Hydroxy-L-tryptophan + Dihydrobiopterin + H2O
- ModelSEED: O2 + L-Tryptophan + Tetrahydrobiopterin = H2O + Dihydrobiopterin + 5-Hydroxy-L-tryptophan
- VMH: O2 + 5,6,7,8-tetrahydrobiopterin + L-tryptophan => Water + 5-hydroxy-L-tryptophan + 6,7-dihydrobiopterin

Names: L-tryptophan,tetrahydrobiopterin:oxygen oxidoreductase (5-hydroxylating); L-Tryptophan,tetrahydrobiopterin:oxygen oxidoreductase (5-hydroxylating); L-Tryptophan,tetrahydrobiopterin:oxygen oxidoreductase; R01814; tryptophan 5-monooxygenase
EC numbers: 1.14.16.4 (tryptophan 5-monooxygenase)
Source identifiers: KEGG R01814, ModelSEED rxn01325, VMH r0403
MetaNetX MNXR152299
